Pathway figure: Graphic summary showing the proposed mechanisms by which exercise-induced circulating exosomes protect against endothelial dysfunction induced by obesity
Paper: Long-term aerobic exercise enhances circulating exosomal miR-214-3p to promote endothelial progenitor cell-mediated repair of endothelial damage induced by obesity. Junhao Huang, et al. J Sport Health Sci. 2026 Dec;15(NA). PMC13145395, F6

Caption: Graphic summary showing the proposed mechanisms by which exercise-induced circulating exosomes protect against endothelial dysfunction induced by obesity. Long-term aerobic exercise enhances the production of miR-214-3p in the myocardium. miR-214-3p, carried by exosomes, is released into circulation and enhances EPC proliferation and migration directly, by regulating COL1A2 expression, and indirectly, through the PTEN-PI3K-Akt pathway, thereby promoting the repair of endothelial dysfunction induced by obesity in both humans and animals. Akt = serine/threonine kinase; COL1A2 = collagen type I alpha 2 chain; EC = endothelial cells; EPC = endothelial progenitor cells; miR = microRNA; PI3K = phosphatidylinositol 3-kinase; pre-miR = precursor microRNA; PTEN = phosphatase and tensin homolog
